Glyoxylate Metabolism in Shigella boydii Sb227
Subsystem of iSBO_1134, a genome-scale metabolic model of Shigella boydii Sb227. It holds 4 reactions and 4 genes.

- 2 Glyoxylate + H+ → 2-Hydroxy-3-oxopropanoate + CO2 in the cytosol. Glyoxalate carboligase (EC 4.1.1.47), encoded by gcl [SBO_0411]. Rhea 10138, 10139; KEGG R00013; MetaNetX MNXR100303.
- Glyoxylate + H+ + NADH → Glycolate + NAD+ in the cytosol. Glycolate dehydrogenase (NAD) (EC 1.1.1.79, 1.1.1.26, 1.1.1.29), encoded by yiaE [SBO_3555] or ycdW [SBO_2035]. Rhea 18231, 18230; KEGG R00717; MetaNetX MNXR100331.
- Glyoxylate + H+ + NADPH → Glycolate + NADP+ in the cytosol. Glycolate dehydrogenase (NADP) (EC 1.1.1.79), encoded by ycdW [SBO_2035] or yiaE [SBO_3555]. Rhea 10995, 10994; KEGG R00465; MetaNetX MNXR100332.
- ATP + (R)-Glycerate → 3-Phospho-D-glycerate + ADP + H+ in the cytosol. Glycerate kinase (EC 2.7.1.31), encoded by yhaD [SBO_2989]. Rhea 23518, 23519; KEGG R01514; MetaNetX MNXR100328.